Dlg4: innate immunity interactions
Curated in InnateDB. Organism: Mus musculus.

- ADRB1 interacts with Dlg4 (physical association). pull down, fibroblast, kidney, PMID 15358775
- Erbb2ip physically interacts with Dlg4 (physical interaction). anti tag coimmunoprecipitation, kidney cell line, PMID 11279080